# MTA1-HDAC core complex

Organism: Homo sapiens
Source: CORUM
Purification: affinity chromatography technology; chromatography technology
Reference: PMID 12920132

Subunits (5):
- HDAC1 (histone deacetylase 1): Histone deacetylase 1
- HDAC2 (histone deacetylase 2): Histone deacetylase 2
- MTA1 (metastasis associated 1): Metastasis-associated protein MTA1
- RBBP4 (RB binding protein 4, chromatin remodeling factor): Histone-binding protein RBBP4
- RBBP7 (RB binding protein 7, chromatin remodeling factor): Histone-binding protein RBBP7

Functions: nucleus; DNA topological change; protein deacetylation; hormone-mediated signaling pathway; negative regulation of DNA-templated transcription; chromosome organization
Disease: MTA1 is involved in metastasis or cancer formation.
